Gpr171 (MGI:MGI:2442043)
Organism: Mus musculus
Type: Gene Ontology causal activity model

Annotated activities:
- Gpr171 acts causally upstream of or within negative regulation of myeloid cell differentiation [mutant phenotype: PMID 23022127]